Prostanoid receptors
Organism: Homo sapiens
Source: scConnect, family

Members (9):
- PTGDR, PTGDR2, PTGER1, PTGER2, PTGER3, PTGER4, PTGFR, PTGIR, TBXA2R